Organism: Homo sapiens

Complexes listed under this subunit:
1. SRm160-SRm300 complex: SRRM1, [this subunit] [CORUM, Compleat; PMID 9531537]

Subunit: SRRM2